A drug

Properties
* Formula: C6418H9906N1710O2022S44.(C68H106N11O15)n
* Type: Antibody-drug conjugate

Efficacy
* Antineoplastic

Diseases
* Cervical cancer

Targets
* F3 (CD142, TF)
* TUBB

Pathways of the targets
* Gap junction (hsa04540)
* Complement and coagulation cascades (hsa04610)

The drug described above: Tisotumab vedotin (USAN/INN)
KEGG drug D11814
Also called: Tisotumab vedotin (genetical recombination) (JAN); Tisotumab vedotin-tftv; Tivdak (TN)

Classification
* Anatomical Therapeutic Chemical (ATC) classification > L ANTINEOPLASTIC AND IMMUNOMODULATING AGENTS > L01 ANTINEOPLASTIC AGENTS > L01F MONOCLONAL ANTIBODIES AND ANTIBODY DRUG CONJUGATES > L01FX Other monoclonal antibodies and antibody drug conjugates > L01FX23 Tisotumab vedotin
* USP drug classification > Antineoplastics > Monoclonal Antibody/Antibody-Drug Conjugate > Anti-Tissue Factor Antibodies > Tisotumab Vedotin
* Therapeutic category of drugs in Japan > 4  Agents affecting cellular function > 42  Antineoplastics > 429  Miscellaneous > 4291  Other Antitumors
* Target-based classification of drugs > Peptidases and inhibitors > Serine peptidases > Chymotrypsin family > F3 (CD142, TF)
* Target-based classification of drugs > Not elsewhere classified > Cellular process > Cytoskeleton > TUBB
* New drug approvals in the USA [br08319.html] > New molecular entities and new therapeutic biological products
* New drug approvals in Europe [br08329.html] > European public assessment reports (EPAR) authorised medicine
* New drug approvals in Japan [br08318.html] > Drugs with new active ingredients
* New drug approvals in the USA, Europe and Japan [br08328.html] > Approval dates by FDA, EMA and PMDA

Comment
* Therapeutic category: 4291
* ATC code: L01FX23
* Product: D11814<JP/US>

Cross-references
* CAS: 1418731-10-8
* PubChem: 405226679
